Ortholog: p-cumate 2,3-dioxygenase subunit beta
KEGG ortholog K16303
Symbol: cmtAc
EC: 1.14.12.25

[Reactions catalysed]
* p-Cumate + Oxygen + NADH + H+ <=> cis-2,3-Dihydroxy-2,3-dihydro-p-cumate + NAD+ (R05247)

[Pathways]
* Xylene degradation (map00622)
* Metabolic pathways (map01100)
* Microbial metabolism in diverse environments (map01120)
* Degradation of aromatic compounds (map01220)

[Modules]
* Cumate degradation, p-cumate => 2-oxopent-4-enoate + 2-methylpropanoate (M00539)

[Functional classification]
* Enzymes > 1. Oxidoreductases > 1.14  Acting on paired donors, with incorporation or reduction of molecular oxygen > 1.14.12  With NADH or NADPH as one donor, and incorporation of two atoms of oxygen into the other donor > 1.14.12.25  p-cumate 2,3-dioxygenase
* Dioxygenases [br01602.html] > Dioxygenases in aromatic ring cleavage

[Genes in model organisms]
* Pseudomonas aeruginosa PAO1: PA2085

[Cross-references]
* GO: 0018570

[References]
* Eaton RW. p-Cumate catabolic pathway in Pseudomonas putida Fl: cloning and characterization of DNA carrying the cmt operon. J Bacteriol 178:1351-62 (1996) PMID:8631713
